Rutin
Bos taurus, Comparative Toxicogenomics Database, MeSH D012431

Rutin binds to protein:
- ALB (PMID 21150826)
